4-(2-(5,6-dihydro-5,5-dimethyl-8-(2-phenylethynyl)naphthalen-2-yl)ethen-1-yl)benzoic acid
Mus musculus, Comparative Toxicogenomics Database, MeSH C542472

Interactions in context:
- 4-(2-(5,6-dihydro-5,5-dimethyl-8-(2-phenylethynyl)naphthalen-2-yl)ethen-1-yl)benzoic acid inhibits the reaction [methoxyacetic acid results in increased expression of CDX1 mRNA] (PMID 32496642)
- 4-(2-(5,6-dihydro-5,5-dimethyl-8-(2-phenylethynyl)naphthalen-2-yl)ethen-1-yl)benzoic acid inhibits the reaction [Valproic Acid results in increased expression of CDX1 mRNA] (PMID 27693483)
- 4-(2-(5,6-dihydro-5,5-dimethyl-8-(2-phenylethynyl)naphthalen-2-yl)ethen-1-yl)benzoic acid inhibits the reaction [Valproic Acid results in increased expression of CYP26A1 mRNA] (PMID 27693483)
- 4-(2-(5,6-dihydro-5,5-dimethyl-8-(2-phenylethynyl)naphthalen-2-yl)ethen-1-yl)benzoic acid inhibits the reaction [Valproic Acid results in increased expression of HES7 mRNA] (PMID 27693483)
- 4-(2-(5,6-dihydro-5,5-dimethyl-8-(2-phenylethynyl)naphthalen-2-yl)ethen-1-yl)benzoic acid inhibits the reaction [methoxyacetic acid results in increased expression of HOXA1 mRNA] (PMID 32496642)
- 4-(2-(5,6-dihydro-5,5-dimethyl-8-(2-phenylethynyl)naphthalen-2-yl)ethen-1-yl)benzoic acid inhibits the reaction [Valproic Acid results in increased expression of HOXA1 mRNA] (PMID 27693483)
- 4-(2-(5,6-dihydro-5,5-dimethyl-8-(2-phenylethynyl)naphthalen-2-yl)ethen-1-yl)benzoic acid inhibits the reaction [Valproic Acid results in decreased expression of MEOX1 mRNA] (PMID 27693483)
- 4-(2-(5,6-dihydro-5,5-dimethyl-8-(2-phenylethynyl)naphthalen-2-yl)ethen-1-yl)benzoic acid inhibits the reaction [Valproic Acid results in increased expression of T mRNA] (PMID 27693483)
- 4-(2-(5,6-dihydro-5,5-dimethyl-8-(2-phenylethynyl)naphthalen-2-yl)ethen-1-yl)benzoic acid inhibits the reaction [Valproic Acid results in increased expression of WNT3A mRNA] (PMID 27693483)

Effects on cell and tissue processes:
- 4-(2-(5,6-dihydro-5,5-dimethyl-8-(2-phenylethynyl)naphthalen-2-yl)ethen-1-yl)benzoic acid inhibits the reaction [methoxyacetic acid results in decreased axis elongation], in Pluripotent Stem Cells, Cell Line, Tumor, Gastrula, Cells, Cultured (PMID 32496642)
- 4-(2-(5,6-dihydro-5,5-dimethyl-8-(2-phenylethynyl)naphthalen-2-yl)ethen-1-yl)benzoic acid inhibits the reaction [Valproic Acid results in decreased positive regulation of convergent extension involved in gastrulation], in Embryoid Bodies (PMID 27693483)
- 4-(2-(5,6-dihydro-5,5-dimethyl-8-(2-phenylethynyl)naphthalen-2-yl)ethen-1-yl)benzoic acid results in decreased positive regulation of convergent extension involved in gastrulation, in Embryoid Bodies (PMID 27693483)
